Caption: Schematic presentation of D-allose-triggered plant immunity and growth inhibition. After treatment D-allose can enter the plant cells through unknown mechanism, then phosphorylated by hexokinase (HXK) to produce D-allose 6-phosphate, which acts on the signal transduction downstream of DELLA protein (SLR1 in rice) as a suppressor of growth and gibberellin-dependent reactions. D-Allose can also activate NADPH oxidase leading to ROS production and resistance against Xanthomonas oryzae pv. oryzae []. Exogenous application of D-allose could also transiently upregulate extracellular cell wall invertase (CWI) activity, as reported for some nonmetabolizable sugars [], resulting in activation of MAPK signaling pathway, transcription factors and cofactors such as WRKY 45 or Nonexpresser of PR (NPR1) genes—a key regulator of salicylic acid-mediated systemic acquired resistance pathway, and ultimately production of PR proteins. Penetration of D-allose inside the plant cell would also alter the sucrose:hexose ratio, thereby affecting the sugar signaling and triggering plant immune response.
Paper: Rare Sugars: Recent Advances and Their Potential Role in Sustainable Crop Protection. Nikola Mijailovic, et al. Molecules. 2021 Mar;26(6):1720. PMC8003523, F3
Pathway figure: Schematic presentation of D-allose-triggered plant immunity and growth inhibition
